Text mining of the figure suggests these Homo sapiens genes: MST1, SAV1, YAP1, EGFR, MICE
Text mining of the figure suggests these Mus musculus genes: Mst1, Sav1, Yap1, Egfr

Caption: In normal homeostasis, the Hippo pathway is constitutively active to keep YAP1 activity at low levels. Mice lacking YAP1 in intestinal epithelial cells (Villin-YAPf/f mice) have no observable phenotype. During tissue regeneration induced by damage caused by DSS, YAP1 is activated by gp130 signalling to stimulate cell proliferation. Mice with Yap1 deficiency in intestinal epithelial cells have higher mortality and greater loss of crypt compartments than wild-type mice. Whole-body irradiation of mice causes YAP1 activation, which transiently inhibits Wnt and stimulates EGFR signalling to promote regeneration. Loss of YAP1 in intestinal epithelial cells leads to Wnt hyperactivation, impairing crypt regeneration shortly after injury but inducing tissue hyperplasia in the long term. DSS, dextran sulfate sodium; EGFR, epidermal growth factor receptor; gp130, interleukin-6 receptor subunit beta; SAV1, salvador family WW domain-containing protein 1; SFK, Src family kinases; YAP1, Yes-associated protein 1.
Paper: The Hippo pathway in intestinal regeneration and disease. Audrey W. Hong, et al. Nat Rev Gastroenterol Hepatol. ;13(6):324-337. PMC5642988, F4
Pathway figure: Hippo pathway in intestinal regeneration and disease
